Alpha-Amanitin
Mus musculus, Comparative Toxicogenomics Database, MeSH D053959

Alpha-Amanitin affects the expression of mRNA:
- Adcy2, Adcy7, Apbb1ip, Birc3, Btk, Bub1b, Cacna1f, Cacna2d3, Ccl7, Ccl9, Ccne1, Ccr3, Ccr4, Cd276, Cd80, Cd8b1, Cdc25c, Cdc6, Cdkn2a, Cnr1, Cntn2, Col2a1, Csf2, Csf3, Cxcl2, Cxcl3, Cxcl5, Dock2, Dusp2, Epha3, Ephb6, Espl1, F2rl2, Fcer1g, Fgf16, Fpr1, G6pc2, Gng13, Gng8, Grin1, Hck, Htr7, Il17a, Itga2, Klrc3, Lbp, Lrrc4c, Madcam1, Mcm3, Mcm5, Ncf1, Nlgn3, Osm, Pdcd1, Pdcd1lg2, Pik3ap1, Pkmyt1, Pla2g1b, Prkcb, Ptpn7, Rac2, Raet1d, Raet1e, RAET1G, Relb, Rin1, Scin, Sema3a, Sema4f, Sh2d1a, Syk, Tgfb3, Thbs4, Ticam2, Tnf, Tnfsf11, Tnfsf18, Tnfsf4, Trpc5, Tyrobp, Unc5d, Vav1, Was, Zap70 (PMID 38531469)

Alpha-Amanitin results in increased expression of protein:
- Bax (PMID 35175747)
- Gpt (PMID 30891624)
- Polr2a (PMID 38531469)

Alpha-Amanitin results in decreased expression of protein:
- Bcl2, Sqstm1 (PMID 35175747)

Alpha-Amanitin results in decreased secretion of protein:
- Alb (PMID 35384471)

Alpha-Amanitin results in increased secretion of protein:
- Alpl (PMID 38531469)

Alpha-Amanitin results in increased cleavage of protein:
- Casp3 (PMID 35175747)

Alpha-Amanitin results in decreased expression of mRNA:
- Gapdh (PMID 26385100)

Alpha-Amanitin results in increased activity of protein:
- Mpo (PMID 30891624)

Alpha-Amanitin affects the localization of protein:
- Nfkb1 (PMID 26385100)

Alpha-Amanitin results in increased expression of mRNA:
- Polr2a (PMID 38531469)

Alpha-Amanitin affects the phosphorylation of protein:
- Rela (PMID 38531469)

Interactions in context:
- Alpha-Amanitin inhibits the reaction [2,4,5-Trichlorophenoxyacetic Acid results in increased expression of ABCC2 mRNA] (PMID 10377250)
- [Dactinomycin co-treated with Alpha-Amanitin] inhibits the reaction [Estradiol results in increased expression of AICDA mRNA] (PMID 19139166)
- 3-methyladenine inhibits the reaction [Alpha-Amanitin results in decreased expression of BCL2 protein] (PMID 35175747)
- 3-methyladenine inhibits the reaction [Alpha-Amanitin results in increased cleavage of CASP3 protein] (PMID 35175747)
- Sirolimus promotes the reaction [Alpha-Amanitin results in increased cleavage of CASP3 protein] (PMID 35175747)
- Polymyxin B inhibits the reaction [Alpha-Amanitin results in decreased expression of GAPDH mRNA] (PMID 26385100)
- Methylprednisolone inhibits the reaction [Alpha-Amanitin results in increased expression of GPT protein] (PMID 30891624)
- [Polymyxin B co-treated with Methylprednisolone] inhibits the reaction [Alpha-Amanitin results in increased expression of GPT protein] (PMID 30891624)
- Polymyxin B inhibits the reaction [Alpha-Amanitin results in increased expression of GPT protein] (PMID 30891624)
- Methylprednisolone inhibits the reaction [Alpha-Amanitin results in increased activity of MPO protein] (PMID 30891624)
- [Polymyxin B co-treated with Methylprednisolone] inhibits the reaction [Alpha-Amanitin results in increased activity of MPO protein] (PMID 30891624)
- Polymyxin B inhibits the reaction [Alpha-Amanitin results in increased activity of MPO protein] (PMID 30891624)
- Alpha-Amanitin inhibits the reaction [dorsomorphin results in increased expression of and results in increased phosphorylation of MTOR protein] (PMID 37329965)
- Sirolimus promotes the reaction [Alpha-Amanitin results in decreased expression of SQSTM1 protein] (PMID 35175747)

Effects on cell and tissue processes:
- Alpha-Amanitin results in decreased adult feeding behavior (PMID 30891624)
- [Methylprednisolone co-treated with Polymyxin B] inhibits the reaction [Alpha-Amanitin results in decreased adult feeding behavior] (PMID 30891624)
- Polymyxin B inhibits the reaction [Alpha-Amanitin results in decreased adult feeding behavior] (PMID 30891624)
- Alpha-Amanitin results in increased apoptotic chromosome condensation, in Liver, Cell Nucleus (PMID 30891624)
- 3-methyladenine inhibits the reaction [Alpha-Amanitin results in increased apoptotic process], in Liver, Cell Line, Tumor (PMID 35175747)
- Alpha-Amanitin results in increased apoptotic process, in Liver, Cell Line, Tumor (PMID 35175747)
- Sirolimus promotes the reaction [Alpha-Amanitin results in increased apoptotic process], in Liver, Cell Line, Tumor (PMID 35175747)
- [Alpha-Amanitin results in increased autophagy] which results in increased autophagosome, in Liver, Cell Line, Tumor (PMID 35175747)
- Alpha-Amanitin results in increased autophagy, in Liver, Cell Line, Tumor (PMID 35175747)
- Alpha-Amanitin results in decreased cellular metabolic process, in Liver, Cell Line, Tumor (PMID 35175747)
- Alpha-Amanitin results in increased detection of oxidative stress, in Liver, Cell Line, Tumor (PMID 35175747)
- [Alpha-Amanitin results in increased detection of oxidative stress] which results in increased abundance of Reactive Oxygen Species, in Liver, Cell Line, Tumor, Intracellular Space (PMID 35175747)
- Sirolimus inhibits the reaction [[Alpha-Amanitin results in increased detection of oxidative stress] which results in increased abundance of Reactive Oxygen Species], in Liver, Cell Line, Tumor, Intracellular Space (PMID 35175747)
- Alpha-Amanitin results in increased inflammatory response, in Liver (PMID 30891624)
- Alpha-Amanitin results in increased inflammatory response, in Kidney (PMID 30891624)
- Methylprednisolone inhibits the reaction [Alpha-Amanitin results in increased inflammatory response], in Kidney (PMID 30891624)
- [Polymyxin B co-treated with Methylprednisolone] inhibits the reaction [Alpha-Amanitin results in increased inflammatory response], in Kidney (PMID 30891624)
- Polymyxin B inhibits the reaction [Alpha-Amanitin results in increased inflammatory response], in Kidney (PMID 30891624)
- Alpha-Amanitin results in decreased locomotion involved in locomotory behavior (PMID 30891624)
- Alpha-Amanitin results in increased necrotic cell death, in Liver (PMID 30891624)
- Alpha-Amanitin results in increased necrotic cell death, in Kidney Tubules (PMID 30891624)
- [Methylprednisolone co-treated with Polymyxin B] inhibits the reaction [Alpha-Amanitin results in increased necrotic cell death], in Liver (PMID 30891624)
- Methylprednisolone inhibits the reaction [Alpha-Amanitin results in increased necrotic cell death], in Kidney Tubules (PMID 30891624)
- Polymyxin B inhibits the reaction [Alpha-Amanitin results in increased necrotic cell death], in Liver (PMID 30891624)
- Polymyxin B inhibits the reaction [Alpha-Amanitin results in increased necrotic cell death], in Kidney Tubules (PMID 30891624)
- Alpha-Amanitin results in increased negative regulation of protein secretion, in Serum (PMID 35384471)
- Alpha-Amanitin affects negative regulation of RNA biosynthetic process, in Mammary Glands, Animal, Cell Nucleus (PMID 724523)
- Alpha-Amanitin results in increased negative regulation of translation, in Liver (PMID 35384471)
- Alpha-Amanitin results in increased positive regulation of necrotic cell death, in Liver (PMID 26385100)
- Alpha-Amanitin results in increased positive regulation of necrotic cell death, in Kidney (PMID 26385100)
- Polymyxin B inhibits the reaction [Alpha-Amanitin results in increased positive regulation of necrotic cell death], in Liver (PMID 26385100)
- Polymyxin B inhibits the reaction [Alpha-Amanitin results in increased positive regulation of necrotic cell death], in Kidney (PMID 26385100)
- Alpha-Amanitin results in decreased positive regulation of RNA biosynthetic process, in Liver (PMID 26385100)
- Alpha-Amanitin results in decreased positive regulation of RNA biosynthetic process, in Kidney (PMID 26385100)
- Polymyxin B inhibits the reaction [Alpha-Amanitin results in decreased positive regulation of RNA biosynthetic process], in Liver (PMID 26385100)
- Polymyxin B inhibits the reaction [Alpha-Amanitin results in decreased positive regulation of RNA biosynthetic process], in Kidney (PMID 26385100)
- Alpha-Amanitin affects protein import into nucleus, in Liver, Cell Nucleus (PMID 30891624)
- Alpha-Amanitin affects protein import into nucleus, in Kidney, Cell Nucleus (PMID 30891624)
- [Alpha-Amanitin affects protein import into nucleus] which results in increased import of NFKB1 protein, in Liver, Cell Nucleus (PMID 30891624)
- [Alpha-Amanitin affects protein import into nucleus] which results in increased import of NFKB1 protein, in Kidney, Cell Nucleus (PMID 30891624)
- 3-methyladenine inhibits the reaction [Alpha-Amanitin results in increased protein lipidation], in Liver, Cell Line, Tumor (PMID 35175747)
- Alpha-Amanitin results in increased protein lipidation, in Liver, Cell Line, Tumor (PMID 35175747)
- Sirolimus promotes the reaction [Alpha-Amanitin results in increased protein lipidation], in Liver, Cell Line, Tumor (PMID 35175747)
- Alpha-Amanitin results in increased protein oxidation, in Liver (PMID 26385100, 30891624)
- Alpha-Amanitin results in increased protein oxidation, in Kidney (PMID 30891624)
- [Methylprednisolone co-treated with Polymyxin B] inhibits the reaction [Alpha-Amanitin results in increased protein oxidation], in Liver (PMID 30891624)
- Methylprednisolone inhibits the reaction [Alpha-Amanitin results in increased protein oxidation], in Kidney (PMID 30891624)
- [Polymyxin B co-treated with Methylprednisolone] inhibits the reaction [Alpha-Amanitin results in increased protein oxidation], in Kidney (PMID 30891624)
- Polymyxin B inhibits the reaction [Alpha-Amanitin results in increased protein oxidation], in Liver (PMID 26385100, 30891624)
- Polymyxin B inhibits the reaction [Alpha-Amanitin results in increased protein oxidation], in Kidney (PMID 30891624)
- Alpha-Amanitin affects reactive oxygen species metabolic process, in Liver, Cell Line, Tumor, Intracellular Space (PMID 35175747)
- [Alpha-Amanitin affects reactive oxygen species metabolic process] which results in increased abundance of Reactive Oxygen Species, in Liver, Cell Line, Tumor, Intracellular Space (PMID 35175747)
- Sirolimus inhibits the reaction [[Alpha-Amanitin affects reactive oxygen species metabolic process] which results in increased abundance of Reactive Oxygen Species], in Liver, Cell Line, Tumor, Intracellular Space (PMID 35175747)
- Alpha-Amanitin results in increased vacuole organization, in Liver, Cytoplasm (PMID 30891624)
- Alpha-Amanitin results in increased vacuole organization, in Kidney (PMID 30891624)
- [Methylprednisolone co-treated with Polymyxin B] inhibits the reaction [Alpha-Amanitin results in increased vacuole organization], in Liver, Cytoplasm (PMID 30891624)
- [Methylprednisolone co-treated with Polymyxin B] inhibits the reaction [Alpha-Amanitin results in increased vacuole organization], in Kidney (PMID 30891624)
- Polymyxin B inhibits the reaction [Alpha-Amanitin results in increased vacuole organization], in Liver, Cytoplasm (PMID 30891624)
- Polymyxin B inhibits the reaction [Alpha-Amanitin results in increased vacuole organization], in Kidney (PMID 30891624)
